Possible Homo sapiens genes, matched automatically to the figure's text: CTNNB1, CUL3, KEAP1

Caption: Canonical and noncanonical Notch signaling pathways. Notch signaling has a pleiotropic effect and is involved in cell survival, cell proliferation, cell metabolism, and differentiation. Canonical Notch pathway is primed by interaction of the Notch protein with a cell bound ligand. Upon interaction, Notch results cleaved, firstly by ADAM 10/17 protease and then by cleavage by the γ- secretase. Furthermore, Notch activated (NICD) translocates into nucleus and interacts with CSL protein, where, upon interaction, the proteins complex is converted into a transcriptional activator of targets genes. Noncanonical Notch pathways may be activated either dependently or independently of ligand interaction and may be γ-secretase dependent or independent. Noncanonical Notch signaling interacts with mTORC2, AKT, Wnt, HIF-1α, NFκB, and PI3K pathways at either the cytoplasmic or nuclear levels. The gene regulatory region of the major Notch1 transcript has been described to possess a functional ARE through which Nrf2 can regulate Notch1 gene expression. In the activated state (orange arrow, transient upon stress stimuli or constitutive due to mutations in tumor cells), de novo synthesized Nrf2 protein accumulates into the nucleus, where it activates the transcription of several ARE-genes, including NOTCH1. In the basal state (green arrow), Keap1 binds Nrf2 and induces its ubiquitination. Upon ubiquitination, Nrf2 is degraded by proteasome complex.
Paper: Nrf2 and Notch Signaling in Lung Cancer: Near the Crossroad. Angelo Sparaneo, et al. Oxid Med Cell Longev. 2016;2016:7316492. PMC5099458, F1
Pathway figure: Canonical and noncanonical Notch signaling pathways
